MNXR121275: reaction in the MetaNetX namespace

Reaction: an [RNA 3'-phosphate cyclase]-L-histidine (MNXM163301) + an [RNA]-3'-ribonucleoside-3'-(5'-diphosphoadenosine) (MNXM163737) = an [RNA 3'-phosphate cyclase]-Ntau-(5'-adenylyl)-L-histidine (MNXM164527) + H(+) (MNXM1) + an [RNA]-3'-ribonucleoside-3'-phosphate (MNXM728800)
Mass and charge balanced.
Compounds:
- an [RNA 3'-phosphate cyclase]-L-histidine (MNXM163301; metacycM:RNA-3-prime-P-cyclase-L-histidine), C6H7N3O*2, charge 0, SMILES [*]N[C@@H](CC1=CNC=N1)C([*])=O
- an [RNA]-3'-ribonucleoside-3'-(5'-diphosphoadenosine) (MNXM163737; metacycM:RNA-with-3-prime-pp-5-prime-A-cap), C15H19N5O16P3*2, charge -3, SMILES [*]OP(=O)([O-])OC[C@H]1O[C@@H]([*])[C@H](O)[C@@H]1OP(=O)([O-])OP(=O)([O-])OC[C@H]1O[C@@H](N2C=NC3=C2N=CN=C3N)[C@H](O)[C@@H]1O
- an [RNA 3'-phosphate cyclase]-Ntau-(5'-adenylyl)-L-histidine (MNXM164527; metacycM:RNA-3-prime-P-cyclase-L-His-adenylate), C16H18N8O7P*2, charge -1, SMILES [*]N[C@@H](CC1=CN(P(=O)([O-])OC[C@H]2O[C@@H](N3C=NC4=C(N)N=CN=C43)[C@H](O)[C@@H]2O)C=N1)C([*])=O
- H(+) (MNXM1; mnx:PROTON), H, charge 1, SMILES [H+]
- an [RNA]-3'-ribonucleoside-3'-phosphate (MNXM728800; metacycM:3-Prime-Phosphate-Terminated-RNAs), C5H7O10P2*2, charge -3, SMILES [*]OP(=O)([O-])OC[C@H]1O[C@@H]([*])[C@H](O)[C@@H]1OP(=O)([O-])[O-]

The same reaction in each source database:
- MetaCyc RXN-17931: an [RNA 3'-phosphate cyclase]-Ntau-(5'-adenylyl)-L-histidine + an [RNA]-3'-ribonucleoside-3'-phosphate + H+ => an [RNA]-3'-ribonucleoside-3'-(5'-diphosphoadenosine) + an [RNA 3'-phosphate cyclase]-L-histidine
